Penicillin and cephalosporin biosynthesis (SABIO-RK pathway)

1. H2O + Cephalosporin C <-> Acetate + Deacetylcephalosporin C
   beta-lactamase (EC 3.5.2.6): Bacillus cereus blaY (P00809)
2. Coenzyme A + Cephalosporin C <-> Acetyl-CoA + Deacetylcephalosporin C
3. H2O + O2 + Cephalosporin C <-> NH3 + H2O2 + 7-(5-Carboxyl-5-oxopentanyl)-aminocephalosporinate
4. H2O + Cephalosporin C <-> Substituted beta-amino acid
   beta-lactamase (EC 3.5.2.6): Citrobacter diversus; Enterobacter cloacae ampC (P05364); Escherichia coli ampC (P00811), bla (P62593), TEM-1 (Q6SJ61); Moraxella catarrhalis bla (Q59514); Mycobacterium tuberculosis blaC (P9WKD3); Stenotrophomonas maltophilia
5. O2 + 2-Oxoglutarate + Penicillin G <-> H2O + CO2 + Succinate + Phenylacetyl-7-aminodeacetoxy cephalosporanic acid
   deacetoxycephalosporin-C synthase (EC 1.14.20.1): Cephalosporium acremonium CEFEF (P11935); Streptomyces clavuligerus cefE (P18548)
6. H2O + Penicillin G <-> Substituted beta-amino acid
   beta-lactamase (EC 3.5.2.6): Aeromonas hydrophila cphA (P26918), Q6X1Y9; Aeromonas sobria; Bacillus cereus blaY (P00809), blm (P04190), P14488; Bacillus licheniformis penP (P00808); Bacteroides fragilis ccrA (P25910); Burkholderia pseudomallei oxa-57 (Q6ZZZ2); Citrobacter diversus; Enterobacter cloacae ampC (P05364), nmcA (P52663); Escherichia coli ampC (P00811), bla (P62593), bla (Q47066), blaTEM-125 (Q6GWS8), TEM-1 (Q6SJ61), bla (Q8KSA6), blaCTX-M-14 (Q9L5C7); Fluoribacter gormanii blaFEZ-1 (Q9K578); Haemophilus ducreyi; Klebsiella oxytoca; Klebsiella pneumoniae Q79F59, blaCTX-M-26 (Q8GD10); Moraxella catarrhalis bla (Q49095), bla (Q59514); Morganella morganii; Mycobacterium tuberculosis blaC (A5U493), blaC (P9WKD3); Nocardia asteroides bla (Q9EZQ7); Nocardia farcinica bla (Q5YXD6); Proteus mirabilis; Providencia stuartii bla TEM-60 (O68473); Pseudomonas aeruginosa pse4 (P16897), blaVIM-13 (Q2HY42), bla(BEL1) (Q3SAW3), blaIMP-1 (Q79MP6), blaVIM (Q9XAY4); Serratia fonticola P80545; Serratia marcescens ampC (P18539), blaIMP (Q7DHD4); Shewanella algae blaOXA-55 (Q6VCW0); Shewanella livingstonensis bla (Q53BU1); Staphylococcus aureus blaZ (P00807); Stenotrophomonas maltophilia blaS (O51899), P52700; Treponema pallidum TP_0574 (P29723)
   inhibitors (-): Brobactam; Cefotetan; Cefoxitin; Clavulanic acid; Imipenem; Moxalactam; Moxalactam disodium; Sulbactam; Tazobactam
   cofactors: Zn2+
7. H2O + 3-[(Phenylacetyl)glycyl]oxybenzoic acid <-> 3-Hydroxybenzoate + Phenylacetylglycine
   beta-lactamase (EC 3.5.2.6): Enterobacter cloacae ampC (P05364)
8. H2O + Cefotaxime <-> Substituted beta-amino acid
   beta-lactamase (EC 3.5.2.6): Aeromonas hydrophila Q6X1Y9; Bacillus cereus blm (P04190), P14488; Bacteroides fragilis ccrA (P25910); Citrobacter freundii; Enterobacter cloacae ampC (P05364), nmcA (P52663); Escherichia coli ampC (P00811), bla (P62593), bla (Q47066), TEM-1 (Q6SJ61), bla (Q8KSA6), blaCTX-M-14 (Q9L5C7); Fluoribacter gormanii blaFEZ-1 (Q9K578); Homo sapiens HAGH (Q16775); Klebsiella pneumoniae bla (P0AD64), blaCTX-M-26 (Q8GD10); Klebsiella pneumoniae subsp. ozaenae; Morganella morganii; Mycobacterium tuberculosis blaC (P9WKD3); Nocardia farcinica bla (Q5YXD6); Proteus mirabilis Q9F0F5; Providencia stuartii bla TEM-60 (O68473); Pseudomonas aeruginosa blaVIM-13 (Q2HY42), bla(BEL1) (Q3SAW3), blaIMP-1 (Q79MP6), blaVIM (Q9XAY4); Pseudomonas putida blaVIM-6 (Q8GCU7); Serratia fonticola P80545; Serratia marcescens ampC (P18539); Shewanella livingstonensis bla (Q53BU1); Stenotrophomonas maltophilia
   inhibitors (-): Clavulanic acid
   cofactors: Zn2+
9. H2O + 3-[2-(2-Aminothiazol-4-yl)-2-(Z)-methoxyiminoacetylglycyl]oxybenzoic acid <-> 3-Hydroxybenzoate + 2-(2-Aminothiazol-4-yl)-2-(Z)-methoxyiminoacetylglycine
   beta-lactamase (EC 3.5.2.6): Enterobacter cloacae ampC (P05364)
10. H2O + (7R)-7-(4-Carboxybutanamido)cephalosporanate <-> Glutarate + 7-Aminocephalosporanic acid
   glutaryl-7-aminocephalosporanic-acid acylase (EC 3.5.1.93): Pseudomonas reinekei
11. H2O + Cloxacillin <-> Substituted beta-amino acid
   beta-lactamase (EC 3.5.2.6): Bacteroides fragilis ccrA (P25910); Burkholderia pseudomallei oxa-57 (Q6ZZZ2); Citrobacter diversus; Moraxella catarrhalis bla (Q49095), bla (Q59514); Serratia fonticola P80545; Shewanella algae blaOXA-55 (Q6VCW0); Treponema pallidum TP_0574 (P29723)
12. H2O + Methicillin <-> Substituted beta-amino acid
   beta-lactamase (EC 3.5.2.6): Bacteroides fragilis ccrA (P25910); Citrobacter diversus; Moraxella catarrhalis bla (Q49095), bla (Q59514)
13. H2O + Ampicillin <-> Substituted beta-amino acid
   beta-lactamase (EC 3.5.2.6): Aeromonas hydrophila Q6X1Y9; Aeromonas sobria; Bacillus cereus blaY (P00809), P14488; Bacillus licheniformis; Bacteroides fragilis ccrA (P25910); Burkholderia pseudomallei oxa-57 (Q6ZZZ2); Citrobacter diversus; Enterobacter cloacae; Escherichia coli ampC (P00811), bla (P62593), TEM-1 (Q6SJ61), bla (Q8KSA6), bla (Q9S169); Haemophilus ducreyi; Klebsiella pneumoniae bla (P0AD64), blaCTX-M-26 (Q8GD10); Klebsiella pneumoniae subsp. ozaenae bla (P0A9Z9); Moraxella catarrhalis bla (Q49095), bla (Q59514); Morganella morganii; Mycobacterium tuberculosis blaC (P9WKD3); Nocardia farcinica bla (Q5YXD6); Providencia stuartii bla TEM-60 (O68473); Pseudomonas aeruginosa blaVIM-13 (Q2HY42), blaVIM (Q9XAY4); Pseudomonas putida blaVIM-6 (Q8GCU7); Serratia marcescens SME-1 (P52682), P52699; Shewanella algae blaOXA-55 (Q6VCW0); Staphylococcus aureus blaZ (P00807); Stenotrophomonas maltophilia blaS (O51899), P52700; Treponema pallidum TP_0574 (P29723)
   inhibitors (-): Cefotaxime; Clavulanic acid; Penem1; Penem2
   cofactors: Zn2+
14. S-Adenosyl-L-homocysteine + Cephamycin C <-> S-Adenosyl-L-methionine + 7a-Hydroxy-o-carbamoyl-deacetylcephalosporin C
15. H2O + 6-beta-Hydroxymethylpenicillanate <-> Substituted beta-amino acid
   beta-lactamase (EC 3.5.2.6): Treponema pallidum TP_0574 (P29723)
16. H2O + Loracarbef <-> Substituted beta-amino acid
   beta-lactamase (EC 3.5.2.6): Moraxella catarrhalis bla (Q49095), bla (Q59514)
17. H2O + Oxacillin <-> Substituted beta-amino acid
   beta-lactamase (EC 3.5.2.6): Aeromonas hydrophila Q6X1Y9; Bacillus cereus P14488; Burkholderia pseudomallei oxa-57 (Q6ZZZ2); Citrobacter diversus; Escherichia coli; Morganella morganii; Serratia fonticola P80545; Shewanella algae blaOXA-55 (Q6VCW0); Stenotrophomonas maltophilia blaS (O51899); Treponema pallidum TP_0574 (P29723)
18. H2O + Cephaloridine <-> Substituted beta-amino acid
   beta-lactamase (EC 3.5.2.6): Bacillus cereus blm (P04190); Bacteroides fragilis ccrA (P25910); Burkholderia pseudomallei oxa-57 (Q6ZZZ2); Citrobacter diversus; Citrobacter freundii ampC (P05193); Enterobacter cloacae ampC (P05364); Escherichia coli ampC (P00811), bla (P62593), blaIRT-14 (P78144), bla (Q47066), TEM-1 (Q6SJ61), blaCTX-M-14 (Q9L5C7), bla (Q9S169); Haemophilus ducreyi; Klebsiella pneumoniae; Klebsiella pneumoniae subsp. ozaenae bla (P0A9Z9); Moraxella catarrhalis bla (Q49095), bla (Q59514); Mycobacterium tuberculosis blaC (A5U493); Nocardia farcinica bla (Q5YXD6); Proteus mirabilis; Providencia stuartii bla TEM-60 (O68473); Pseudomonas aeruginosa bla(BEL1) (Q3SAW3); Serratia fonticola P80545; Serratia marcescens ampC (P18539), P52699, blaIMP (Q7DHD4); Shewanella algae blaOXA-55 (Q6VCW0); Shewanella frigidimarina bla (Q53BU0); Shewanella livingstonensis bla (Q53BU1); Staphylococcus aureus blaZ (P00807); Stenotrophomonas maltophilia
   inhibitors (-): Clavulanic acid; Sulbactam; Tazobactam
   cofactors: Zn2+
19. H2O + Cefuroxime <-> Substituted beta-amino acid
   beta-lactamase (EC 3.5.2.6): Aeromonas hydrophila Q6X1Y9; Bacillus cereus P14488; Bacteroides fragilis ccrA (P25910); Citrobacter diversus; Citrobacter freundii; Enterobacter cloacae ampC (P05364); Escherichia coli ampC (P00811), TEM-1 (Q6SJ61), bla (Q8KSA6); Fluoribacter gormanii blaFEZ-1 (Q9K578); Klebsiella pneumoniae Q79F59, blaCTX-M-26 (Q8GD10); Moraxella catarrhalis bla (Q49095), bla (Q59514); Mycobacterium tuberculosis blaC (P9WKD3); Nocardia farcinica bla (Q5YXD6); Providencia stuartii bla TEM-60 (O68473); Pseudomonas aeruginosa blaVIM-13 (Q2HY42), bla(BEL1) (Q3SAW3), blaVIM (Q9XAY4); Serratia fonticola P80545; Serratia marcescens ampC (P18539); Shewanella livingstonensis bla (Q53BU1); Staphylococcus aureus blaZ (P00807); Stenotrophomonas maltophilia blaS (O51899)
   cofactors: Zn2+
20. H2O + Cefaclor <-> Substituted beta-amino acid
   beta-lactamase (EC 3.5.2.6): Moraxella catarrhalis bla (Q49095), bla (Q59514); Stenotrophomonas maltophilia P52700
21. H2O + 6-beta-(1-Hydroxy-1-methylethyl)-penicillanate <-> Substituted beta-amino acid
   beta-lactamase (EC 3.5.2.6): Treponema pallidum TP_0574 (P29723)
22. H2O + 6-beta-(1-Hydroxyethyl)-penicillanate <-> Substituted beta-amino acid
   beta-lactamase (EC 3.5.2.6): Treponema pallidum TP_0574 (P29723)
23. Carbamoyl phosphate + Deacetylcephalosporin C <-> Phosphate + O-Carbamoyl-deacetylcephalosporin C
24. H2O + Nitrocefin <-> Substituted beta-amino acid
   beta-lactamase (EC 3.5.2.6): Aeromonas hydrophila Q6X1Y9; Bacillus cereus blaY (P00809), blm (P04190), P14488; Bacillus licheniformis; Bacteroides fragilis ccrA (P25910); Burkholderia pseudomallei oxa-57 (Q6ZZZ2); Citrobacter freundii; Enterobacter aerogenes bla (P0A3M4); Enterobacter cloacae; Escherichia coli ampC (P00811), OXA-1 (P13661), bla (P62593), glsA1 (P77454), bla (Q47066), TEM-1 (Q6SJ61), blaCTX-M-14 (Q9L5C7); Fluoribacter gormanii blaFEZ-1 (Q9K578); Haemophilus ducreyi; Klebsiella pneumoniae bla (P0AD64); Klebsiella pneumoniae subsp. ozaenae bla (P0A9Z9); Kluyvera ascorbata Q8VKT5; Moraxella catarrhalis bla (Q49095); Morganella morganii; Mycobacterium tuberculosis blaC (A5U493), blaC (P9WKD3); Nocardia farcinica bla (Q5YXD6); Ochrobactrum anthropi dap (Q9ZBA9); Proteus mirabilis Q9F0F5; Providencia stuartii bla TEM-60 (O68473); Pseudomonas aeruginosa blaIMP-1 (Q79MP6); Pseudomonas putida blaVIM-6 (Q8GCU7); Serratia marcescens ampC (P18539), blaIMP (Q7DHD4); Staphylococcus aureus blaZ (P00807); Stenotrophomonas maltophilia blaS (O51899), P52700
   Acting on peptide bonds (peptide hydrolases) (EC 3.4): Escherichia coli ampH (P0AD70)
   inhibitors (-): 1,10-Phenanthroline; 3-Aminophenylboronic acid; 3-{(R)-(Dihydroxyboryl)[(2-thienylacetyl)amino]methyl}benzoic acid; 6-beta-Iodopenicillanic acid; Ampicillin; Aztreonam; BRL42715; Carbenicillin; Cefoperazone; Cefotaxime; Cefoxitin; Ceftazidime; Cefuroxime; Cephalothin; Clavulanic acid; Cloxacillin; Ethylenediaminetetraacetic acid; Imipenem; Meropenem; N-2-Thiophen-2-yl-acetamide boronic acid; Penicillin G; Phosphate; Piperacillin; Sodium 4-biphenylmethyl 4'-biphenacylphosphonate; Sodium 4-biphenylmethyl phenacylphosphonate; Sodium benzyl 2-(1',3'-benzothiazol-2'-yl)-2-oxo-ethylphosphonate; Sodium benzyl 2-benzoxazolone-5-acyl phosphonate; Sodium benzyl 2-hydroxy-2-(4'-biphenyl)ethylphosphonate; Sodium benzyl 2-hydroxy-2-phenylethylphosphonate; Sodium benzyl 3-(2'-chlorophenyl)-5-methylisoxazole-4-acylphosphonate; Sodium benzyl 4-biphenacylphosphonate; Sodium benzyl phenacylphosphonate; Sodium phenyl 4-biphenacylphosphonate; Sodium phenyl pentafluorophenacylphosphonate; Sodium phenyl phenacylphosphonate; Sulbactam; Tazobactam; Thiomandelic acid; p-Chloromercuribenzoate
   cofactors: Zn2+
25. H2O + 6-alpha-(1-Hydroxy-1-methylethyl)-penicillanate <-> Substituted beta-amino acid
   beta-lactamase (EC 3.5.2.6): Treponema pallidum TP_0574 (P29723)
26. H2O + Bocillin FL <-> Substituted beta-amino acid
   beta-lactamase (EC 3.5.2.6): Treponema pallidum TP_0574 (P29723)
27. H2O + Piperacillin <-> Substituted beta-amino acid
   beta-lactamase (EC 3.5.2.6): Aeromonas hydrophila; Bacillus cereus; Bacteroides fragilis ccrA (P25910); Burkholderia pseudomallei oxa-57 (Q6ZZZ2); Escherichia coli bla (P62593), bla (Q47066), blaCTX-M-14 (Q9L5C7); Klebsiella oxytoca; Moraxella catarrhalis bla (Q49095), bla (Q59514); Morganella morganii; Mycobacterium tuberculosis blaC (P9WKD3); Nocardia asteroides bla (Q9EZQ7); Nocardia farcinica bla (Q5YXD6); Proteus mirabilis Q9F0F5; Providencia stuartii bla TEM-60 (O68473); Pseudomonas aeruginosa blaVIM-13 (Q2HY42), bla(BEL1) (Q3SAW3), blaVIM (Q9XAY4); Pseudomonas putida blaVIM-6 (Q8GCU7); Serratia fonticola P80545; Shewanella algae blaOXA-55 (Q6VCW0); Shewanella livingstonensis bla (Q53BU1); Stenotrophomonas maltophilia
   cofactors: Zn2+
28. H2O + Cephalosporin <-> Substituted beta-amino acid
   beta-lactamase (EC 3.5.2.6): Enterobacter cloacae ampC (P05364)
   inhibitors (-): Cefotaxime
29. H2O + Cephalothin <-> Substituted beta-amino acid
   beta-lactamase (EC 3.5.2.6): Bacteroides fragilis ccrA (P25910); Burkholderia pseudomallei oxa-57 (Q6ZZZ2); Citrobacter diversus; Citrobacter freundii ampC (P05193); Enterobacter cloacae ampC (P05364), nmcA (P52663); Escherichia coli ampC (P00811), bla (P62593), bla (Q47066), blaTEM-125 (Q6GWS8), TEM-1 (Q6SJ61), bla (Q8KSA6), blaCTX-M-14 (Q9L5C7); Fluoribacter gormanii blaFEZ-1 (Q9K578); Haemophilus ducreyi; Klebsiella pneumoniae bla (P0AD64), Q79F59, blaCTX-M-26 (Q8GD10); Klebsiella pneumoniae subsp. ozaenae; Kluyvera ascorbata Q8VKT5; Moraxella catarrhalis bla (Q49095), bla (Q59514); Morganella morganii; Mycobacterium tuberculosis blaC (A5U493), blaC (P9WKD3); Nocardia asteroides bla (Q9EZQ7); Nocardia farcinica bla (Q5YXD6); Proteus mirabilis; Providencia stuartii bla TEM-60 (O68473); Pseudomonas aeruginosa blaVIM-13 (Q2HY42), bla(BEL1) (Q3SAW3), blaVIM (Q9XAY4); Pseudomonas putida blaVIM-6 (Q8GCU7); Serratia fonticola P80545; Serratia marcescens ampC (P18539); Shewanella algae blaOXA-55 (Q6VCW0); Shewanella frigidimarina bla (Q53BU0); Shewanella livingstonensis bla (Q53BU1); Staphylococcus aureus blaZ (P00807); Stenotrophomonas maltophilia P52700
   inhibitors (-): Cefmenoxime; Cefotaxime; Ceftazidime; Cefuroxime; Clavulanic acid; NaCl; Sodium benzyl phenacylphosphonate; Sodium phenyl 4-biphenacylphosphonate; Sodium phenyl pentafluorophenacylphosphonate; Sulbactam; Tazobactam
   cofactors: Zn2+
30. H2O + Amoxicillin <-> Substituted beta-amino acid
   beta-lactamase (EC 3.5.2.6): Bacteroides fragilis ccrA (P25910); Enterobacter cloacae nmcA (P52663); Escherichia coli; Klebsiella oxytoca; Moraxella catarrhalis bla (Q49095), bla (Q59514); Mycobacterium tuberculosis blaC (A5U493), blaC (P9WKD3); Nocardia asteroides bla (Q9EZQ7); Nocardia farcinica bla (Q5YXD6); Proteus mirabilis; Providencia stuartii bla TEM-60 (O68473); Pseudomonas aeruginosa bla(BEL1) (Q3SAW3); Shewanella frigidimarina bla (Q53BU0); Shewanella livingstonensis bla (Q53BU1)
   inhibitors (-): Ethylenediaminetetraacetic acid; L-2,3-Dihydrodipicolinate
31. H2O + Mecillinam <-> Substituted beta-amino acid
   beta-lactamase (EC 3.5.2.6): Bacteroides fragilis ccrA (P25910); Moraxella catarrhalis bla (Q49095), bla (Q59514)
32. H2O + Carbenicillin <-> Substituted beta-amino acid
   beta-lactamase (EC 3.5.2.6): Aeromonas hydrophila Q6X1Y9; Aeromonas sobria; Bacillus cereus blaY (P00809), P14488; Bacteroides fragilis ccrA (P25910); Citrobacter diversus; Escherichia coli ampC (P00811), bla (P62593), TEM-1 (Q6SJ61); Haemophilus ducreyi; Klebsiella pneumoniae; Providencia stuartii bla TEM-60 (O68473); Pseudomonas aeruginosa pse4 (P16897); Serratia fonticola P80545; Stenotrophomonas maltophilia blaS (O51899); Treponema pallidum TP_0574 (P29723)
33. 3 ATP + L-Valine + L-Cysteine + L-2-Aminoadipate <-> 3 Diphosphate + 3 AMP + delta(L-2-Aminoadipyl)-L-cysteinyl-D-valine
34. H2O + 6-alpha-Hydroxymethylpenicillanate <-> Substituted beta-amino acid
   beta-lactamase (EC 3.5.2.6): Treponema pallidum TP_0574 (P29723)
35. H2O + 6-alpha-(1-Hydroxyethyl)-penicillanate <-> Substituted beta-amino acid
   beta-lactamase (EC 3.5.2.6): Treponema pallidum TP_0574 (P29723)
36. H2O + Acyl-CoA + Isopenicillin N <-> Coenzyme A + Penicillin + L-2-Aminoadipate
37. H2O + 2 CO2 + 2 Succinate + Deacetylcephalosporin C <-> 2 O2 + 2 2-Oxoglutarate + Penicillin N
38. H2O + CO2 + Succinate + Deacetylcephalosporin C <-> O2 + 2-Oxoglutarate + Deacetoxycephalosporin C
39. O2 + 2-Oxoglutarate + O-Carbamoyl-deacetylcephalosporin C <-> H2O + CO2 + Succinate + 7a-Hydroxy-o-carbamoyl-deacetylcephalosporin C
40. O2 + delta(L-2-Aminoadipyl)-L-cysteinyl-D-valine <-> 2 H2O + Isopenicillin N
   isopenicillin-N synthase (EC 1.21.3.1): Cephalosporium acremonium
41. H2O + Penicillin <-> Penicilloic acid
42. H2O + Penicillin <-> Carboxylate + 6-Aminopenicillanate
43. O2 + 2-Oxoglutarate + Penicillin N <-> H2O + CO2 + Succinate + Deacetoxycephalosporin C
   deacetoxycephalosporin-C synthase (EC 1.14.20.1): Streptomyces clavuligerus cefE (P18548)
44. Isopenicillin N <-> Penicillin N